8-methylmenaquinone biosynthesis (MetaCyc pathway)

1 reaction in ModelSEED biochemistry, ordered through shared intermediates.

1. 2 S-Adenosyl-L-methionine + Menaquinones + Reduced-flavodoxins <=> S-Adenosyl-homocysteine + L-Methionine + 5'-Deoxyadenosine + Oxidized-flavodoxins + 8-Methylmenaquinones
  unnamed reaction, rxn48281

Classes: Quinol and Quinone Biosynthesis; Cofactor, Prosthetic Group, Electron Carrier, and Vitamin Biosynthesis